UBE2L3 (ubiquitin-conjugating enzyme E2L 3)
Signalling relations curated in SPIKE. Organism: Homo sapiens.

Interacts with: TRIM39 (Y2H) [PMID 19549727]; CCNB1IP1 (Y2H) [PMID 12612082]; PRKAB1 (Y2H) [PMID 17145710, 17353931]; RNF144B (Y2H) [PMID 19549727]; EPB41 (Y2H) [PMID 17145710, 17353931]; ARIH2 (IP) [PMID 16169070]; CBLC (Y2H) [PMID 19549727]; BRCA1 (IP) [PMID 16713569]; UBOX5 (Y2H) [PMID 19549727]; MID1 (Y2H) [PMID 19549727]; RNF113B (Y2H) [PMID 19549727]; TRAF6 (Y2H) [PMID 17145710, 17353931]; RNF19B (IP) [PMID 16709802]; AURKA (Y2H) [PMID 17145710, 17353931]; EIF1B (Y2H) [PMID 17145710]; PINX1 (IP) [PMID 17353931]; RBCK1 (Y2H) [PMID 19549727]; TRAF7 (Y2H) [PMID 19549727]; DTX3 (Y2H) [PMID 19549727]; CBL [PMID 10966114]; UBE3A (IP) [PMID 16713569]; MKRN3 (Y2H) [PMID 19549727]; VHL (Y2H) [PMID 17145710]